Left side:
- a beta-D-Gal-(1->4)-6-O-sulfo-beta-D-GlcNAc-(1->3)-beta-D-Gal-(1->4)-beta-D-GlcNAc-(1->3)-beta-D-Gal-(1->4)-beta-D-GlcNAc derivative [β-D-Gal-(1→4)-6-O-sulfo-β-D-GlcNAc-(1→3)-β-D-Gal-(1→4)-β-D-GlcNAc-(1→3)-β-D-Gal-(1→4)-β-D-GlcNAc(1−)]: CHEBI:232733; formula C42H69N3O34SR, charge -1; SMILES *O[C@@H]1O[C@H](CO)[C@@H](O[C@@H]2O[C@H](CO)[C@H](O)[C@H](O[C@@H]3O[C@H](CO)[C@@H](O[C@@H]4O[C@H](CO)[C@H](O)[C@H](O[C@@H]5O[C@H](COS(=O)(=O)[O-])[C@@H](O[C@@H]6O[C@H](CO)[C@H](O)[C@H](O)[C@H]6O)[C@H](O)[C@H]5NC(C)=O)[C@H]4O)[C@H](O)[C@H]3NC(C)=O)[C@H]2O)[C@H](O)[C@H]1NC(C)=O
- 3'-phosphoadenylyl sulfate [3'-phosphonato-5'-adenylyl sulfate(4−)]: CHEBI:58339; formula C10H11N5O13P2S, charge -4; SMILES Nc1ncnc2c1ncn2[C@@H]1O[C@H](COP(=O)([O-])OS(=O)(=O)[O-])[C@@H](OP(=O)([O-])[O-])[C@H]1O
Right side:
- a beta-D-Gal-(1->4)-6-O-sulfo-beta-D-GlcNAc-(1->3)-6-O-sulfo-beta-D-Gal-(1->4)-beta-D-GlcNAc-(1->3)-beta-D-Gal-(1->4)-beta-D-GlcNAc derivative [β-D-Gal-(1→4)-6-O-sulfo-β-D-GlcNAc-(1→3)-6-O-sulfo-β-D-Gal-(1→4)-β-D-GlcNAc-(1→3)-β-D-Gal-(1→4)-β-D-GlcNAc(2−)]: CHEBI:232734; formula C42H68N3O37S2R, charge -2; SMILES *O[C@@H]1O[C@H](CO)[C@@H](O[C@@H]2O[C@H](CO)[C@H](O)[C@H](O[C@@H]3O[C@H](CO)[C@@H](O[C@@H]4O[C@H](COS(=O)(=O)[O-])[C@H](O)[C@H](O[C@@H]5O[C@H](COS(=O)(=O)[O-])[C@@H](O[C@@H]6O[C@H](CO)[C@H](O)[C@H](O)[C@H]6O)[C@H](O)[C@H]5NC(C)=O)[C@H]4O)[C@H](O)[C@H]3NC(C)=O)[C@H]2O)[C@H](O)[C@H]1NC(C)=O
- adenosine 3',5'-bisphosphate [adenosine 3',5'-bismonophosphate(4−)]: CHEBI:58343; formula C10H11N5O10P2, charge -4; SMILES Nc1ncnc2c1ncn2[C@@H]1O[C@H](COP(=O)([O-])[O-])[C@@H](OP(=O)([O-])[O-])[C@H]1O
- H(+) [hydron]: CHEBI:15378; formula H, charge 1; SMILES [H+]
Reaction SMILES (left to right): *O[C@@H]1O[C@H](CO)[C@@H](O[C@@H]2O[C@H](CO)[C@H](O)[C@H](O[C@@H]3O[C@H](CO)[C@@H](O[C@@H]4O[C@H](CO)[C@H](O)[C@H](O[C@@H]5O[C@H](COS(=O)(=O)[O-])[C@@H](O[C@@H]6O[C@H](CO)[C@H](O)[C@H](O)[C@H]6O)[C@H](O)[C@H]5NC(C)=O)[C@H]4O)[C@H](O)[C@H]3NC(C)=O)[C@H]2O)[C@H](O)[C@H]1NC(C)=O.NC1=NC=NC2=C1N=CN2[C@@H]1O[C@H](COP(=O)([O-])OS(=O)(=O)[O-])[C@@H](OP(=O)([O-])[O-])[C@H]1O>>*O[C@@H]1O[C@H](CO)[C@@H](O[C@@H]2O[C@H](CO)[C@H](O)[C@H](O[C@@H]3O[C@H](CO)[C@@H](O[C@@H]4O[C@H](COS(=O)(=O)[O-])[C@H](O)[C@H](O[C@@H]5O[C@H](COS(=O)(=O)[O-])[C@@H](O[C@@H]6O[C@H](CO)[C@H](O)[C@H](O)[C@H]6O)[C@H](O)[C@H]5NC(C)=O)[C@H]4O)[C@H](O)[C@H]3NC(C)=O)[C@H]2O)[C@H](O)[C@H]1NC(C)=O.NC1=NC=NC2=C1N=CN2[C@@H]1O[C@H](COP(=O)([O-])[O-])[C@@H](OP(=O)([O-])[O-])[C@H]1O.[H+]
Status: approved, chemically balanced.

Literature: PMID:38034954

These participants make up RHEA:83091: a beta-D-Gal-(1->4)-6-O-sulfo-beta-D-GlcNAc-(1->3)-beta-D-Gal-(1->4)-beta-D-GlcNAc-(1->3)-beta-D-Gal-(1->4)-beta-D-GlcNAc derivative + 3'-phosphoadenylyl sulfate = a beta-D-Gal-(1->4)-6-O-sulfo-beta-D-GlcNAc-(1->3)-6-O-sulfo-beta-D-Gal-(1->4)-beta-D-GlcNAc-(1->3)-beta-D-Gal-(1->4)-beta-D-GlcNAc derivative + adenosine 3',5'-bisphosphate + H(+)
